# NADH-ubiquinone oxidoreductase chain 4 (gene ND4, UniProt Q45MX4, BMDBP00295)

Organism: Bos taurus
Type: enzyme
General function: Energy production and conversion
Specific function: Core subunit of the mitochondrial membrane respiratory chain NADH dehydrogenase (Complex I) that is believed to belong to the minimal assembly required for catalysis. Complex I functions in the transfer of electrons from NADH to the respiratory chain. The immediate electron acceptor for the enzyme is believed to be ubiquinone.

## Associated metabolites
Ubiquinol; QH2; NADH; Ubiquinone; Ubiquinol-6